Compound: Dinoprost tromethamine
KEGG compound C12786

Properties
- Formula: C20H34O5. C4H11NO3
- Exact mass: 475.3145
- Mol weight: 475.62

Comment
- Same as: D01352

Cross-references
- CAS: 38562-01-5
- PubChem: 583175
- ChEBI: 31502
